MNXR129675: L-iditol 2-dehydrogenase

Reaction: NADH + 4-Fluoro-D-fructose = 4-Fluoro-D-sorbitol + NAD(+)
Not balanced or not checked.
EC numbers: 1.1.1.14 (L-iditol 2-dehydrogenase)

The same reaction in each source database:
- SABIO-RK 10389: NAD+ + 4-Fluoro-D-sorbitol = NADH + H+ + 4-Fluoro-D-fructose
